Relations of Homo sapiens LDHAP4 in Comparative Toxicogenomics Database, through Pathway Commons

LDHAP4 is affected by aristolochic acid A [PMID 33212167]; sodium arsenite [PMID 34032870].